Automatic matches of the figure's words to Homo sapiens gene names (unchecked): MVP, TF, BAD, PLAU, AR

Caption: Prostate cancer pathways [112]. This is a schematic presentation of PC pathogenesis, driving factors, connections between genes, and signaling pathways. Key events in carcinogenesis include DNA hypermethylation, triggering the MARK signaling pathway, which leads to cell proliferation and tumor growth. Open questions are marked in red
Paper: Prostate Cancer: Genetics, Epigenetics and the Need for Immunological Biomarkers. Guzel Rafikova, et al. Int J Mol Sci. 2023 Aug;24(16). PMC10454494, F3
Pathway figure: Prostate cancer pathways [112]
